lrp5, low density lipoprotein receptor-related protein 5 (Danio rerio)
============================================================

Lipid-related gene in the LIPID MAPS Proteome Database (LMP012145). Gene ID 568518. UniProt D0EWS1.

Synonyms: LRP6
GO component: integral component of membrane (IEA)
Domains: Epidermal growth factor-like domain; LDLR class B repeat; Low-density lipoprotein (LDL) receptor class A repeat; Low-density lipoprotein (LDL) receptor class A, conserved site; Six-bladed beta-propeller, TolB-like